MNXR157500: Glycerol-3-phosphate dehydrogenase (NAD)

Reaction: ubiquinol-9 (MNXM1094084) + dihydroxyacetone phosphate (MNXM77) = ubiquinone-9 (MNXM1363635) + sn-glycerol 3-phosphate (MNXM66)
Mass and charge balanced.
Compounds:
- ubiquinol-9 (MNXM1094084; chebi:84424), C54H84O4, charge 0, SMILES COC1=C(O)C(C)=C(C/C=C(\C)CC/C=C(\C)CC/C=C(\C)CC/C=C(\C)CC/C=C(\C)CC/C=C(\C)CC/C=C(\C)CC/C=C(\C)CCC=C(C)C)C(O)=C1OC
- dihydroxyacetone phosphate (MNXM77; chebi:57642), C3H5O6P, charge -2, SMILES O=C(CO)COP(=O)([O-])[O-]
- ubiquinone-9 (MNXM1363635; chebi:18160), C54H82O4, charge 0, SMILES COC1=C(OC)C(=O)C(C/C=C(\C)CC/C=C(\C)CC/C=C(\C)CC/C=C(\C)CC/C=C(\C)CC/C=C(\C)CC/C=C(\C)CC/C=C(\C)CCC=C(C)C)=C(C)C1=O
- sn-glycerol 3-phosphate (MNXM66; chebi:57597), C3H7O6P, charge -2, SMILES O=P([O-])([O-])OC[C@H](O)CO
EC numbers: 1.1.5.3 (glycerol-3-phosphate dehydrogenase)

The same reaction in each source database:
- BiGG G3PDH_m (Glycerol-3-phosphate dehydrogenase (NAD)): Dihydroxyacetone phosphate + Ubiquinol-9 = Glycerol 3-phosphate + Ubiquinone-9
- ModelSEED rxn37440 (sn-glycerol 3-phosphate:ubiquinone oxidoreductase; DL-glycerol 3-phosphate oxidase (misleading); FAD-GPDH; FAD-dependent glycerol-3-phosphate dehydrogenase; FAD-dependent sn-glycerol-3-phosphate dehydrogenase; FAD-linked L-glycerol-3-phosphate dehydrogenase; FAD-linked glycerol 3-phosphate dehydrogenase; Glycerol-3-phosphate dehydrogenase; L-3-glycerophosphate-ubiquinone oxidoreductase; L-glycerol-3-phosphate dehydrogenase (ambiguous); L-glycerophosphate dehydrogenase; NAD+-independent glycerol phosphate dehydrogenase; RXN0-5258.c.metaexp.CPD-9957_UBIQUINONE-9; alpha-glycerophosphate dehydrogenase; alpha-glycerophosphate dehydrogenase (acceptor); anaerobic glycerol-3-phosphate dehydrogenase; flavin-linked glycerol-3-phosphate dehydrogenase; flavoprotein-linked L-glycerol 3-phosphate dehydrogenase; glycerol 3-phosphate cytochrome c reductase (misleading); glycerol phosphate dehydrogenase; glycerol phosphate dehydrogenase (FAD); glycerol phosphate dehydrogenase (acceptor); glycerol-3-phosphate CoQ reductase; glycerol-3-phosphate dehydrogenase; glycerol-3-phosphate dehydrogenase (flavin-linked); glycerol-3-phosphate:CoQ reductase; glycerophosphate dehydrogenase; mGPD; pyridine nucleotide-independent L-glycerol 3-phosphate dehydrogenase; sn-glycerol 3-phosphate oxidase (misleading); sn-glycerol 3-phosphate:quinone oxidoreductase; sn-glycerol-3-phosphate dehydrogenase; sn-glycerol-3-phosphate:(acceptor) 2-oxidoreductase; sn-glycerol-3-phosphate:acceptor 2-oxidoreductase): Glycerol-3-phosphate + Ubiquinone-9 = Glycerone-phosphate + ubiquinol(9)
- ModelSEED rxn37443 (sn-glycerol 3-phosphate:ubiquinone oxidoreductase; DL-glycerol 3-phosphate oxidase (misleading); FAD-GPDH; FAD-dependent glycerol-3-phosphate dehydrogenase; FAD-dependent sn-glycerol-3-phosphate dehydrogenase; FAD-linked L-glycerol-3-phosphate dehydrogenase; FAD-linked glycerol 3-phosphate dehydrogenase; Glycerol-3-phosphate dehydrogenase; L-3-glycerophosphate-ubiquinone oxidoreductase; L-glycerol-3-phosphate dehydrogenase (ambiguous); L-glycerophosphate dehydrogenase; NAD+-independent glycerol phosphate dehydrogenase; RXN0-5258.p.metaexp.CPD-9957_UBIQUINONE-9; alpha-glycerophosphate dehydrogenase; alpha-glycerophosphate dehydrogenase (acceptor); anaerobic glycerol-3-phosphate dehydrogenase; flavin-linked glycerol-3-phosphate dehydrogenase; flavoprotein-linked L-glycerol 3-phosphate dehydrogenase; glycerol 3-phosphate cytochrome c reductase (misleading); glycerol phosphate dehydrogenase; glycerol phosphate dehydrogenase (FAD); glycerol phosphate dehydrogenase (acceptor); glycerol-3-phosphate CoQ reductase; glycerol-3-phosphate dehydrogenase; glycerol-3-phosphate dehydrogenase (flavin-linked); glycerol-3-phosphate:CoQ reductase; glycerophosphate dehydrogenase; mGPD; pyridine nucleotide-independent L-glycerol 3-phosphate dehydrogenase; sn-glycerol 3-phosphate oxidase (misleading); sn-glycerol 3-phosphate:quinone oxidoreductase; sn-glycerol-3-phosphate dehydrogenase; sn-glycerol-3-phosphate:(acceptor) 2-oxidoreductase; sn-glycerol-3-phosphate:acceptor 2-oxidoreductase): Glycerol-3-phosphate + Ubiquinone-9 = Glycerone-phosphate + ubiquinol(9)
- ModelSEED rxn37448 (anaerobic glycerol-3-phosphate dehydrogenase; DL-glycerol 3-phosphate oxidase (misleading); FAD-GPDH; FAD-dependent glycerol-3-phosphate dehydrogenase; FAD-dependent sn-glycerol-3-phosphate dehydrogenase; FAD-linked L-glycerol-3-phosphate dehydrogenase; FAD-linked glycerol 3-phosphate dehydrogenase; Glycerol-3-phosphate dehydrogenase; L-3-glycerophosphate-ubiquinone oxidoreductase; L-glycerol-3-phosphate dehydrogenase (ambiguous); L-glycerophosphate dehydrogenase; NAD+-independent glycerol phosphate dehydrogenase; RXN0-5260.m.metaexp.CPD-9957_UBIQUINONE-9; alpha-glycerophosphate dehydrogenase; alpha-glycerophosphate dehydrogenase (acceptor); flavin-linked glycerol-3-phosphate dehydrogenase; flavoprotein-linked L-glycerol 3-phosphate dehydrogenase; glycerol 3-phosphate cytochrome c reductase (misleading); glycerol phosphate dehydrogenase; glycerol phosphate dehydrogenase (FAD); glycerol phosphate dehydrogenase (acceptor); glycerol-3-phosphate CoQ reductase; glycerol-3-phosphate dehydrogenase; glycerol-3-phosphate dehydrogenase (flavin-linked); glycerol-3-phosphate:CoQ reductase; glycerophosphate dehydrogenase; mGPD; pyridine nucleotide-independent L-glycerol 3-phosphate dehydrogenase; sn-glycerol 3-phosphate oxidase (misleading); sn-glycerol 3-phosphate:quinone oxidoreductase; sn-glycerol 3-phosphate:ubiquinone oxidoreductase; sn-glycerol-3-phosphate dehydrogenase; sn-glycerol-3-phosphate:(acceptor) 2-oxidoreductase; sn-glycerol-3-phosphate:acceptor 2-oxidoreductase): Glycerol-3-phosphate + Ubiquinone-9 = Glycerone-phosphate + ubiquinol(9)
- ModelSEED rxn37637 (Glycerol-3-phosphate dehydrogenase; DL-glycerol 3-phosphate oxidase (misleading); FAD-GPDH; FAD-dependent glycerol-3-phosphate dehydrogenase; FAD-dependent sn-glycerol-3-phosphate dehydrogenase; FAD-linked L-glycerol-3-phosphate dehydrogenase; FAD-linked glycerol 3-phosphate dehydrogenase; L-3-glycerophosphate-ubiquinone oxidoreductase; L-glycerol-3-phosphate dehydrogenase (ambiguous); L-glycerophosphate dehydrogenase; NAD+-independent glycerol phosphate dehydrogenase; RXN-9927.w.plantexp.CPD-9957_UBIQUINONE-9; alpha-glycerophosphate dehydrogenase; alpha-glycerophosphate dehydrogenase (acceptor); anaerobic glycerol-3-phosphate dehydrogenase; flavin-linked glycerol-3-phosphate dehydrogenase; flavoprotein-linked L-glycerol 3-phosphate dehydrogenase; glycerol 3-phosphate cytochrome c reductase (misleading); glycerol phosphate dehydrogenase; glycerol phosphate dehydrogenase (FAD); glycerol phosphate dehydrogenase (acceptor); glycerol-3-phosphate CoQ reductase; glycerol-3-phosphate dehydrogenase; glycerol-3-phosphate dehydrogenase (flavin-linked); glycerol-3-phosphate:CoQ reductase; glycerophosphate dehydrogenase; mGPD; pyridine nucleotide-independent L-glycerol 3-phosphate dehydrogenase; sn-glycerol 3-phosphate oxidase (misleading); sn-glycerol 3-phosphate:quinone oxidoreductase; sn-glycerol 3-phosphate:ubiquinone oxidoreductase; sn-glycerol-3-phosphate dehydrogenase; sn-glycerol-3-phosphate:(acceptor) 2-oxidoreductase; sn-glycerol-3-phosphate:acceptor 2-oxidoreductase): Glycerol-3-phosphate + Ubiquinone-9 = Glycerone-phosphate + ubiquinol(9)
